PCDHA3
Organism: Homo sapiens
Identifier: Q9Y5H8
Protein name: Protocadherin alpha-3

Regulation collected from pathway and interaction resources:
PCDHA3 (Protocadherin alpha-3) acts on PCDHA3 [CellChatDB; PMID 32694982, 35253643]
Binding partners, no direction known: CRK [DOMINO, SPIKE; PMID 17474147]

Intercellular roles and location: adhesion, cell adhesion, cell surface, cell surface ligand, plasma membrane, plasma membrane transmembrane, receptor, transmembrane